Melanin biosynthesis in Streptomyces griseus

Class: Pigment biosynthesis

Member: 1,3,6,8-tetrahydroxynaphthalene synthase, gene rppA, UniProt Q54240, EC 2.3.1.233
  5 malonyl-CoA + 5 H(+) = naphthalene-1,3,6,8-tetrol + 5 CO2 + 5 CoA + H2O [RHEA:41524] PMID:10476972
  Function: Involved in the biosynthesis of melanin but also various secondary metabolites containing a naphthoquinone ring. Catalyzes the iterative condensation of five CoA-linked malonyl units to form a pentaketide intermediate. THNS subsequently catalyzes the dual intramolecular Claisen and aldol condensations of this linear intermediate to produce the fused ring of 1,3,6,8-tetrahydroxynaphthalene (THN).
  Evidence for the pathway: curator inference (PMID:16291687)
